(+)-7-epi-12-hydroxyjasmonoyl-L-phenylalanine (cpd34966) in ModelSEED biochemistry

formula C21H26NO5, charge -1, mass 372.44; SMILES O=C(C[C@H]1CCC(=O)[C@H]1C/C=C\CCO)N[C@@H](Cc1ccccc1)C(=O)[O-]; InChIKey VDKUVTCFUXVZCC-QLAVEODCSA-M

Synonyms: (+)-7-iso-12-hydroxyjasmonoyl-L-phenylalanine; (+)-7-iso-12OH-JA-Phe

MetaCyc CPD-19818

Formed in:
- O2 + Reduced flavin + (+)-7-epi-jasmonoyl-L-phenylalanine <=> H2O + H+ + Flavin + (+)-7-epi-12-hydroxyjasmonoyl-L-phenylalanine (rxn41124, EC 1.14.14.48)
Consumed in:
- O2 + Reduced flavin + (+)-7-epi-12-hydroxyjasmonoyl-L-phenylalanine <=> 2 H2O + H+ + Flavin + (+)-7-epi-12-oxojasmonoyl-L-phenylalanine (rxn43979)
- 2 O2 + 2 Reduced flavin + (+)-7-epi-12-hydroxyjasmonoyl-L-phenylalanine <=> 3 H2O + 3 H+ + 2 Flavin + (+)-7-epi-12-hydroxy-12-oxojasmonoyl-L-phenylalanine (rxn47765, EC 1.14.14.49)